Protein: SKA3 (spindle and kinetochore associated complex subunit 3)
Organism: Homo sapiens
Source: PhosphoSitePlus regulatory sites
Protein type: Cell cycle regulation
UniProt: Q8IX90

Modified sites with a known effect (6):
- T203 phosphorylation: SLVKVLKtPKCALKM | function: molecular association, regulation; intracellular localization | process: cell cycle regulation; chromatin organization, altered; cytoskeletal reorganization | protein binding: HEC1 (induced) | PMID 32491969
- T217 phosphorylation: MDDFECVtPKLEHFG | function: molecular association, regulation; intracellular localization | process: cell cycle regulation; chromatin organization, altered; cytoskeletal reorganization | protein binding: HEC1 (induced) | PMID 32491969
- S283 phosphorylation: SDAEYTNsPLVPTFC | function: molecular association, regulation; intracellular localization | process: cell cycle regulation; chromatin organization, altered; cytoskeletal reorganization | protein binding: HEC1 (induced) | PMID 32491969
- T291 phosphorylation: PLVPTFCtPGLKIPS | function: molecular association, regulation; intracellular localization | process: cell cycle regulation; chromatin organization, altered; cytoskeletal reorganization | protein binding: HEC1 (induced) | PMID 32491969
- T358 phosphorylation: SYENLLRtPTPPEVT | function: molecular association, regulation; intracellular localization | process: cell cycle regulation; chromatin organization, altered; cytoskeletal reorganization | protein binding: HEC1 (induced) | PMID 28479321; 32491969
- T360 phosphorylation: ENLLRTPtPPEVTKI | function: molecular association, regulation; intracellular localization | process: cell cycle regulation; cell growth, induced; chromatin organization, altered; cytoskeletal reorganization | protein binding: PLK1 (induced); HEC1 (induced) | note: regulation of Akt phosphorylation via PLK1, regulation of SKA3 glycolytic activity | PMID 28479321; 32491969; 33106477
